# Lrrc4
Organism: Mus musculus
Protein name: Leucine-rich repeat-containing protein 4

Ligands in cell-cell communication lists:
1. Ntng2 (Netrin-G2): listed by Baccin 2020, Cain 2020, CellTalkDB, ConnectomeDB2025, LIANA mouse consensus, OmniPath ligrecextra, Skelly 2018; stimulation; membrane ligand; curators' verdict: not expressed; PMID 17973922, 21946559, 19467332, 25411505